Organism: Escherichia coli K-12 MG1655
Source: RegulonDB 14.5
Location: 2825832-2830778, forward strand
Promoter sequences: the transcription start is the capital letter

Genes in order:
1. srlA (b2702): sorbitol-specific PTS enzyme IIC2 component
2. srlE (b2703): sorbitol-specific PTS enzyme IIBC1 component
3. srlB (b2704): sorbitol-specific PTS enzyme IIA component
4. srlD (b2705): sorbitol-6-phosphate 2-dehydrogenase
5. gutM (b2706): DNA-binding transcriptional activator GutM
6. srlR (b2707): DNA-binding transcriptional repressor SrlR
7. gutQ (b2708): D-arabinose 5-phosphate isomerase GutQ

Transcription units:
- srlR, from promoter srlRp, start -187 from srlR, sequence cgatcagcagcgcatcgtcgacaccttgtttatgaaaggactgaccgtcttcgcccgaccGcaaaaaattcccgcaattac. Unrated evidence, PMID 3062173.
- srlA, srlE, srlB, srlD, gutM, srlR, gutQ, from promoter srlAp (sigma70), start -41 from srlA, sequence atctttcattttgcgatcaaaataacacttttaaatctttcaatctgattagattaggttGccgtttggtaataaaacaat; activated by CRP-cyclic-AMP, GutM, H-NS; repressed by SrlR. Strong evidence, PMID 3062173, 336611, 3553176.

Operon: srlAEBD-gutM-srlR-gutQ
